EC 2.6.1.1, aspartate transaminase (SABIO-RK enzyme)
Other names: L-aspartate:2-oxoglutarate aminotransferase; glutamic-oxaloacetic transaminase; glutamic-aspartic transaminase; transaminase A; AAT; AspT; 2-oxoglutarate-glutamate aminotransferase; aspartate alpha-ketoglutarate transaminase; aspartate aminotransferase; aspartate-2-oxoglutarate transaminase; aspartic acid aminotransferase; aspartic aminotransferase; aspartyl aminotransferase; AST; glutamate-oxalacetate aminotransferase; glutamate-oxalate transaminase; glutamic-aspartic aminotransferase; glutamic-oxalacetic transaminase; glutamic oxalic transaminase; GOT (enzyme); L-aspartate transaminase; L-aspartate-alpha-ketoglutarate transaminase; L-aspartate-2-ketoglutarate aminotransferase; L-aspartate-2-oxoglutarate aminotransferase; L-aspartate-2-oxoglutarate-transaminase; L-aspartic aminotransferase; oxaloacetate-aspartate aminotransferase; oxaloacetate transferase; aspartate:2-oxoglutarate aminotransferase; glutamate oxaloacetate transaminase
Class: Transferases > Transferring nitrogenous groups > Transaminases (aminotransferases)

Reactions measured:
- L-Alanine + 2-Oxoglutarate <-> Pyruvate + L-Glutamate
- L-Aspartate + 2-Oxoglutarate <-> L-Glutamate + Oxaloacetate
- L-Tryptophan + 2-Oxoglutarate <-> L-Glutamate + Indolepyruvate
- L-Phenylalanine + 2-Oxoglutarate <-> L-Glutamate + Phenylpyruvate
- L-Tyrosine + 2-Oxoglutarate <-> L-Glutamate + 3-(4-Hydroxyphenyl)pyruvate
- L-Cysteine + 2-Oxoglutarate <-> Glutamate + 3-Mercaptopyruvate
- L-Leucine + 2-Oxoglutarate <-> L-Glutamate + 4-Methyl-2-oxopentanoate
- 2-Oxoglutarate + L-Cysteate <-> Glutamate + 3-Sulfopyruvate
- 2-Oxoglutarate + 3-Sulfino-L-alanine <-> Glutamate + 3-Sulfinylpyruvate
- 2-Oxoglutarate + L-erythro-4-Hydroxyglutamate <-> L-Glutamate + D-4-Hydroxy-2-oxoglutarate
- Oxaloacetate + L-Arogenate <-> L-Aspartate + Prephenate
- 2-Oxoglutarate + L-Arogenate <-> L-Glutamate + Prephenate
- 2-Oxoglutarate + L-2-Amino-4-methoxy-4-oxobutanoic acid <-> L-Glutamate + 2-Oxo-4-methoxy-4-oxobutanoic acid